Pathway figure: Formation and Characterization of Acyl Carrier Protein-Linked Polyketide Synthase Extender Units
Paper: Formation and Characterization of Acyl Carrier Protein-Linked Polyketide Synthase Extender Units. Yolande A. Chan, et al. Methods Enzymol. ;459:143-163. PMC2765370, F1

Caption: (A) Proposed biosynthetic pathway for (2R)-methoxymalonyl-ACP formation in FK520 biosynthesis; (B) Proposed biosynthetic pathway for (2R)-methoxymalonyl-ACP formation in soraphen biosynthesis; (C) Biosynthetic pathway for (2R)-hydroxymalonyl-ACP formation in zwittermicin A biosynthesis; (D) Biosynthetic pathway for (2S)-aminomalonyl-ACP formation in zwittermicin A biosynthesis. Abbreviations: SAM, S-adenosylmethionine; SAHC, S-adenosylhomocysteine. The enzymes involved in each pathway are described in the text.
